EC 4.1.99.13: (6-4)DNA photolyase (BRENDA) (part 4 of 4)
Reaction: (6-4) photoproduct (in DNA) = 2 pyrimidine residues (in DNA)

Purification:
- (6-4) photoproduct DNA photolyase activity is detected in Crotalus atrox fibroblast. Activity is considerably enhanced when a UV-damaged DNA affinity column is used for purification. However, the activity is unstable and it is lost during purification or upon storage at -20° or -70°C for 2-3 months; Crotalus atrox [Kim 1996]
- by fractionation of crude cell extracts with Heparin agarose and UV DNA affinity column chromatography; Drosophila melanogaster [Todo 1993]
- by using a glutathione sepharose column and a Hi Trap Q column. Concentrated fusion protein is cleaved with thrombin from bovine plasma by incubation overnight at 4°C. For chromophore determination, the eluate from the glutathione sepharose column is purified through a Q sepharose column, omitting gel filtration procedure, and concentrated by ultrafiltration; Homo sapiens [Todo 1997a]
- by using a glutathione-sepharose column and UV-irradiated DNA affinity column, fusion protein is cleaved with thrombin; Xenopus laevis [Todo 1997c]
- by using affinity chromatography and UV-irradiated DNA attached beads; Drosophila melanogaster [Todo 1996]
- by using glutathione-sepharose columns; Dunaliella salina, Xenopus laevis [Yan Lv 2008, Hitomi 1997]
- fusion protein is applied to amylose column. At this point the protein is above 90% pure. Further purification can be obtained by applying the eluted material to a 10 ml heparin-agarose column. Maltose-binding protein is removed by treatment with factor Xa protease; Drosophila melanogaster [Sancar 2006]
- fusion protein is purified through a 20-ml amylose column and through heparin-agarose column; Drosophila melanogaster [Zhao 1997]
- NF-1 is isolated from nuclear extracts prepared from HeLa cell culture using a heparin column, an anion exchange Fractogel EMD TMAE-650 (S) column and a FPLC MonoS HR5/5 column; Homo sapiens [Wakasugi 1996]
- protein is isolated from whole cell extracts from Xenopus laevis, purified by using a sepharose column and a UV-damaged DNA affinity column; Xenopus laevis [Kim 1996]
- purified to near homogeneity from Drosophila embryonic cells by using NH4SO4 precipitation, SP sepharose column, UV DNA affinity beads, heparin sepharose column and Mono S column; Drosophila melanogaster [Todo 1997b]
- recombinant GST-tagged enzyme from Escherichia coli by glutathione affinity chromatography, and recombinant His-tagged wild-type and mutant enzymes from Escherichia coli strain C41(DE3) by nickel affinity and heparin affinity chromatography; Xenopus laevis [Yamada 2015]
- recombinant His-tagged enzyme from Escherichia coli by nickel affinity chromatography and gel filtration under dim light conditions or in darkness; Agrobacterium tumefaciens [Zhang 2013]
- recombinant His-tagged wild-type and mutant enzymes from Escherichia coli by nickel affinity and heparin affinity chromatography, followed by gel filtration; Cereibacter sphaeroides [von Zadow 2016]
- recombinant His-tagged wild-type and mutant enzymes from Escherichia coli strain ER2566 by nickel affinity chromatography and gel filtration; Agrobacterium fabrum [Holub 2018]
- recombinant N-terminally His-tagged enzyme from Escherichia coli strain BL21(DE3) by metal affinity and heparin affinity chromatography; Xenopus laevis [Yamada 2012]
- recombinant wild-type and mutant enzymes from Escherichia coli; Agrobacterium fabrum [Graf 2015]

Names used:
- (6-4) DNA photolyase; Drosophila melanogaster [Glas 2009]
- (6-4) photolyase; Xenopus laevis, Dunaliella salina, Drosophila melanogaster, Arabidopsis thaliana, Homo sapiens, Crotalus atrox, Cyanidioschyzon merolae, Agrobacterium tumefaciens, Chlamydomonas sp. ICE-L [Hitomi 2001, Weber 2002, Yan Lv 2008, Zhao 1997, Hitomi 1997, Schleicher 2007, Li 2006, Sancar 2006, Todo 1997a, Todo 1997b, Todo 1993, Wakasugi 1996, Todo 1997c, Yamamoto 2006, Iwai 1999, Kim 1996, Chen 1994, Todo 1996, Yamamoto 2009a, Mueller 2009, Yamamoto 2009b, Zhang 2011b, Sadeghian 2010, Glas 2010, Kondoh 2011]
- (6-4) photolyase; further papers [Li 2010, Chaves 2011, Yamamoto 2013, Yamada 2012, Faraji 2013, Asimgil 2012, Zhang 2013, Yamada 2015, Cailliez 2016, An 2018, Yamamoto 2017]
- (6-4) PHR; Arabidopsis thaliana, Xenopus laevis [Hitomi 2009, Zhang 2011a, Kondoh 2011, Yamada 2012, Yamada 2015]
- (6-4) PL; Arabidopsis thaliana, Xenopus laevis, Drosophila melanogaster [Yamamoto 2017]
- (6-4) PP-specific PL; Arabidopsis thaliana, Xenopus laevis, Drosophila melanogaster [Yamamoto 2017]
- (6-4)-Phr; Drosophila melanogaster, Arabidopsis thaliana [Mueller 2009]
- (6-4)photolyase; Dunaliella salina [Yi 2006]
- 6-4 DNA photolyase; Xiphophorus maculatus, Xiphophorus couchianus [Walter 2014]
- 6-4 photolyase; Xiphophorus maculatus, Xiphophorus couchianus [Walter 2014]
- 6-4CiPhr; Chlamydomonas sp. ICE-L [An 2018]
- animal (6-4) photolyase; Xenopus laevis [Cailliez 2016]
- At64; Arabidopsis thaliana [Yamamoto 2017]
- At64PHR; Arabidopsis thaliana [Hitomi 2009]
- bacterial (6-4) photolyase; Agrobacterium fabrum [Holub 2018, Zhang 2017, Graf 2015]
- CmPHR1; Cyanidioschyzon merolae [Asimgil 2012]
- Cry1; Trichoderma reesei [Guzman-Moreno 2014]
- CryB; Cereibacter sphaeroides [von Zadow 2016]
- deoxyribodipyrimidine photolyase-related protein (UniProt); Cereibacter sphaeroides [von Zadow 2016]
- Dm64; Drosophila melanogaster [Yamamoto 2017]
- DNA photolyase; Dunaliella salina [Yi 2006]
- Ds64PHR; Dunaliella salina [Zhang 2011b]
- H64PRH; Homo sapiens [Todo 1997a]
- human (6-4) photolyase homologous protein; Homo sapiens [Todo 1996]
- NF-10; Homo sapiens [Wakasugi 1996]
- OtCPF1; Ostreococcus tauri [Usman 2009]
- phr (6-4); Drosophila melanogaster [Sancar 2006]
- PhrB; Agrobacterium tumefaciens, Agrobacterium fabrum [Zhang 2013, Holub 2018, Zhang 2017, Graf 2015]
- PL-(6-4); Drosophila melanogaster [Zhao 1997]
- prokaryotic (6-4) photolyase; Agrobacterium fabrum [Holub 2018]
- RSP_3077; Cereibacter sphaeroides [von Zadow 2016]
- TRIREDRAFT_77473 (locus name); Trichoderma reesei [Guzman-Moreno 2014]
- XELAEV_18035355mg; Xenopus laevis [Yamada 2015]
- Xl64phr; Xenopus laevis [Yamada 2015, Cailliez 2016]

References:
[Hitomi 2001] Hitomi, K.; Nakamura, H.; Kim, S.T.; Mizukoshi, T.; Ishikawa, T.; Iwai, S.; Todo, T. Role of two histidines in the (6-4) photolyase reaction (2001), J. Biol. Chem., 276, 10103-10109.
[Weber 2002] Weber, S.; Kay, C.W.; Mogling, H.; Mobius, K.; Hitomi, K.; Todo, T. Photoactivation of the flavin cofactor in Xenopus laevis (6 - 4) photolyase: observation of a transient tyrosyl radical by time-resolved electron paramagnetic resonance (2002), Proc. Natl. Acad. Sci. USA, 99, 1319-1322.
[Yi 2006] Yi, Y.; Yi, C.; Qian, L.; Min, L.; Long, C.; Linhan, B.; Zhirong, Y.; Dairong, Q. Cloning and sequence analysis of the gene encoding (6-4) photolyase from Dunaliella salina (2006), Biotechnol. Lett., 28, 309-314.
[Yan Lv 2008] Yan Lv, X.; Rong Qiao, D.; Xiong, Y.; Xu, H.; You, F.F.; Cao, Y.; He, X. Photoreactivation of (6-4) photolyase in Dunaliella salina (2008), FEMS Microbiol. Lett., 283, 42-46.
[Zhao 1997] Zhao, X.; Liu, J.; Hsu, D.S.; Zhao, S.; Taylor, J.S.; Sancar, A. Reaction mechanism of (6-4) photolyase (1997), J. Biol. Chem., 272, 32580-32590.
[Hitomi 1997] Hitomi, K.; Kim, S.T.; Iwai, S.; Harima, N.; Otoshi, E.; Ikenaga, M.; Todo, T. Binding and catalytic properties of Xenopus (6-4) photolyase (1997), J. Biol. Chem., 272, 32591-32598.
[Schleicher 2007] Schleicher, E.; Hitomi, K.; Kay, C.W.; Getzoff, E.D.; Todo, T.; Weber, S. Electron nuclear double resonance differentiates complementary roles for active site histidines in (6-4) photolyase (2007), J. Biol. Chem., 282, 4738-4747.
[Li 2006] Li, J.; Uchida, T.; Ohta, T.; Todo, T.; Kitagawa, T. Characteristic structure and environment in FAD cofactor of (6-4) photolyase along function revealed by resonance Raman spectroscopy (2006), J. Phys. Chem. B, 110, 16724-16732.
[Sancar 2006] Sancar, G.B.; Sancar, A. Purification and characterization of DNA photolyases (2006), Methods Enzymol., 408, 121-156.
[Todo 1997a] Todo, T.; Tsuji, H.; Otoshi, E.; Hitomi, K.; Kim, S.T.; Ikenaga, M. Characterization of a human homolog of (6-4) photolyase (1997), Mutat. Res., 384, 195-204.
[Todo 1997b] Todo, T.; Ryo, H.; Borden, A.; Lawrence, C.; Sakaguchi, K.; Hirata, H.; Nomura, T. Non-mutagenic repair of (6-4)photoproducts by (6-4)photolyase purified from Drosophila melanogaster (1997), Mutat. Res., 385, 83-93.
[Todo 1993] Todo, T.; Takemori, H.; Ryo, H.; Ihara, M.; Matsunaga, T.; Nikaido, O.; Sato, K.; Nomura, T. A new photoreactivating enzyme that specifically repairs ultraviolet light-induced (6-4)photoproducts (1993), Nature, 361, 371-374.
[Wakasugi 1996] Wakasugi, M.; Abe, Y.; Yoshida, Y.; Matsunaga, T.; Nikaido, O. Purification of a novel UV-damaged-DNA binding protein highly specific for (6-4) photoproduct (1996), Nucleic Acids Res., 24, 1099-1004.
[Todo 1997c] Todo, T.; Kim, S.T.; Hitomi, K.; Otoshi, E.; Inui, T.; Morioka, H.; Kobayashi, H.; Ohtsuka, E.; Toh, H.; Ikenaga, M. Flavin adenine dinucleotide as a chromophore of the Xenopus (6-4)photolyase (1997), Nucleic Acids Res., 25, 764-768.
[Yamamoto 2006] Yamamoto, J.; Hitomi, K.; Todo, T.; Iwai, S. Synthesis of oligonucleotides containing the Dewar valence isomer of the (6-4) photoproduct and their application to (6-4) photolyase studies (2006), Nucleic Acids Symp. Ser., 50, 61-62.
[Iwai 1999] Iwai, S.; Mizukoshi, T.; Hitomi, K.; Todo, T. Chemical synthesis of oligonucleotides containing the (6-4) photoproduct at the thymine-cytosine site and its repair by (6-4) photolyase (1999), Nucleosides Nucleotides, 18, 1325-1327.
[Kim 1996] Kim, S.T.; Malhotra, K.; Taylor, J.S.; Sancar, A. Purification and partial characterization of (6-4) photoproduct DNA photolyase from Xenopus laevis (1996), Photochem. Photobiol., 63, 292-295.
[Chen 1994] Chen, J.J.; Mitchell, D.L.; Britt, A.B. A light-dependent pathway for the elimination of UV-induced pyrimidine (6-4) pyrimidinone photoproducts in Arabidopsis (1994), Plant Cell, 6, 1311-1317.
[Todo 1996] Todo, T.; Ryo, H.; Yamamoto, K.; Toh, H.; Inui, T.; Ayaki, H.; Nomura, T.; Ikenaga, M. Similarity among the Drosophila (6-4)photolyase, a human photolyase homolog, and the DNA photolyase-blue-light photoreceptor family (1996), Science, 272, 109-112.
[Usman 2009] Usman, A.; Brazard, J.; Martin, M.M.; Plaza, P.; Heijde, M.; Zabulon, G.; Bowler, C. Spectroscopic characterization of a (6-4) photolyase from the green alga Ostreococcus tauri (2009), J. Photochem. Photobiol. B Biol., 96, 38-48.
[Hitomi 2009] Hitomi, K.; DiTacchio, L.; Arvai, A.S.; Yamamoto, J.; Kim, S.T.; Todo, T.; Tainer, J.A.; Iwai, S.; Panda, S.; Getzoff, E.D. Functional motifs in the (6-4) photolyase crystal structure make a comparative framework for DNA repair photolyases and clock cryptochromes (2009), Proc. Natl. Acad. Sci. USA, 106, 6962-6967.
[Yamamoto 2009a] Yamamoto, J.; Hitomi, K.; Hayashi, R.; Getzoff, E.D.; Iwai, S. Role of the carbonyl group of the (6-4) photoproduct in the (6-4) photolyase reaction (2009), Biochemistry, 48, 9306-9312.
[Glas 2009] Glas, A.F.; Schneider, S.; Maul, M.J.; Hennecke, U.; Carell, T. Crystal structure of the T(6-4)C lesion in complex with a (6-4) DNA photolyase and repair of UV-induced (6-4) and Dewar photolesions (2009), Chemistry, 15, 10387-10396.
[Mueller 2009] Mueller, M.; Carell, T. Structural biology of DNA photolyases and cryptochromes (2009), Curr. Opin. Struct. Biol., 19, 277-285.
[Yamamoto 2009b] Yamamoto, J.; Hitomi, K.; Hayashi, R.; Getzoff, E.D.; Iwai, S. Recognition and reaction mechanisms of the (6-4) photolyase as determined by using a (6-4) photoproduct analog (2009), Nucleic Acids Symp. Ser., 53, 221-222.
[Zhang 2011a] Zhang, Y.; Iwata, T.; Yamamoto, J.; Hitomi, K.; Iwai, S.; Todo, T.; Getzoff, E.D.; Kandori, H. FTIR study of light-dependent activation and DNA repair processes of (6-4) photolyase (2011), Biochemistry, 50, 3591-3598.
[Zhang 2011b] Zhang, F.; Xu, H.; Cao, Y.; Wen, T.; Lin, J.; Ma, G.; Qiao, D.; Cao, Y. Role of Lys281 in the Dunaliella salina (6-4) photolyase reaction (2011), Curr. Microbiol., 62, 146-151.
[Sadeghian 2010] Sadeghian, K.; Bocola, M.; Merz, T.; Schuetz, M. Theoretical study on the repair mechanism of the (6-4) photolesion by the (6-4) photolyase (2010), J. Am. Chem. Soc., 132, 16285-16295.
[Glas 2010] Glas, A.; Kaya, E.; Schneider, S.; Heil, K.; Fazio, D.; Maul, M.; Carell, T. DNA (6-4) photolyases reduce dewar isomers for isomerization into (6-4) lesions (2010), J. Am. Chem. Soc., 132, 3254-3255.
[Kondoh 2011] Kondoh, M.; Hitomi, K.; Yamamoto, J.; Todo, T.; Iwai, S.; Getzoff, E.D.; Terazima, M. Light-induced conformational change and product release in DNA repair by (6-4) photolyase (2011), J. Am. Chem. Soc., 133, 2183-2191.
[Li 2010] Li, J.; Liu, Z.; Tan, C.; Guo, X.; Wang, L.; Sancar, A.; Zhong, D. Dynamics and mechanism of repair of ultraviolet-induced (6-4) photoproduct by photolyase (2010), Nature, 466, 887-890.
[Chaves 2011] Chaves, I.; Nijman, R.M.; Biernat, M.A.; Bajek, M.I.; Brand, K.; da Silva, A.C.; Saito, S.; Yagita, K.; Eker, A.P.; van der Horst, G.T. The potorous CPD photolyase rescues a cryptochrome-deficient mammalian circadian clock (2011), PLoS ONE, 6, e23447.
[Yamamoto 2013] Yamamoto, J.; Martin, R.; Iwai, S.; Plaza, P.; Brettel, K. Repair of the (6-4) photoproduct by DNA photolyase requires two photons (2013), Angew. Chem. Int. Ed. Engl., 52, 7432-7436.
[Yamada 2012] Yamada, D.; Zhang, Y.; Iwata, T.; Hitomi, K.; Getzoff, E.D.; Kandori, H. Fourier-transform infrared study of the photoactivation process of Xenopus (6-4) photolyase (2012), Biochemistry, 51, 5774-5783.
[Faraji 2013] Faraji, S.; Groenhof, G.; Dreuw, A. Combined QM/MM investigation on the light-driven electron-induced repair of the (6-4) thymine dimer catalyzed by DNA photolyase (2013), J. Phys. Chem. B, 117, 10071-10079.
[Asimgil 2012] Asimgil, H.; Kavakli, I.H. Purification and characterization of five members of photolyase/cryptochrome family from Cyanidioschyzon merolae (2012), Plant Sci., 185-186, 190-198.
[Zhang 2013] Zhang, F.; Scheerer, P.; Oberpichler, I.; Lamparter, T.; Krauss, N. Crystal structure of a prokaryotic (6-4) photolyase with an Fe-S cluster and a 6,7-dimethyl-8-ribityllumazine antenna chromophore (2013), Proc. Natl. Acad. Sci. USA, 110, 7217-7222.
[Yamada 2015] Yamada, D.; Iwata, T.; Yamamoto, J.; Hitomi, K.; Todo, T.; Iwai, S.; Getzoff, E.D.; Kandori, H. Structural role of two histidines in the (6-4) photolyase reaction (2015), Biophys. Physicobiol., 12, 139-144 .
[Holub 2018] Holub, D.; Ma, H.; Krauss, N.; Lamparter, T.; Elstner, M.; Gillet, N. Functional role of an unusual tyrosine residue in the electron transfer chain of a prokaryotic (6-4) photolyase (2018), Chem. Sci., 9, 1259-1272 .
[Walter 2014] Walter, D.; Boswell, M.; Volk de Garcia, S.; Walter, S.; Breitenfeldt, E.; Boswell, W.; Walter, R. Characterization and differential expression of CPD and 6-4 DNA photolyases in Xiphophorus species and interspecies hybrids (2014), Comp. Biochem. Physiol. C, 163, 77-85 .
[von Zadow 2016] von Zadow, A.; Ignatz, E.; Pokorny, R.; Essen, L.O.; Klug, G. Rhodobacter sphaeroides CryB is a bacterial cryptochrome with (6-4) photolyase activity (2016), FEBS J., 283, 4291-4309 .
[Cailliez 2016] Cailliez, F.; Mueller, P.; Firmino, T.; Pernot, P.; de la Lande, A. Energetics of photoinduced charge migration within the tryptophan tetrad of an animal (6-4) photolyase (2016), J. Am. Chem. Soc., 138, 1904-1915 .
[An 2018] An, M.; Zheng, Z.; Qu, C.; Wang, X.; Chen, H.; Shi, C.; Miao, J. The first (6-4) photolyase with DNA damage repair activity from the Antarctic microalga Chlamydomonas sp. ICE-L (2018), Mutat. Res., 809, 13-19 .
[Zhang 2017] Zhang, F.; Ma, H.; Bowatte, K.; Kwiatkowski, D.; Mittmann, E.; Qasem, H.; Krauss, N.; Zeng, X.; Ren, Z.; Scheerer, P.; Yang, X.; Lamparter, T. Crystal structures of bacterial (6-4) photolyase mutants with impaired DNA repair activity (2017), Photochem. Photobiol., 93, 304-314 .
[Yamamoto 2017] Yamamoto, J.; Plaza, P.; Brettel, K. Repair of (6-4) lesions in DNA by (6-4) photolyase 20 years of quest for the photoreaction mechanism (2017), Photochem. Photobiol., 93, 51-66 .
[Graf 2015] Graf, D.; Wesslowski, J.; Ma, H.; Scheerer, P.; Krauss, N.; Oberpichler, I.; Zhang, F.; Lamparter, T. Key amino acids in the bacterial (6-4) photolyase PhrB from Agrobacterium fabrum (2015), PLoS ONE, 10, e0140955 .
[Guzman-Moreno 2014] Guzman-Moreno, J.; Flores-Martinez, A.; Brieba, L.G.; Herrera-Estrella, A. The Trichoderma reesei Cry1 protein is a member of the cryptochrome/photolyase family with 6-4 photoproduct repair activity (2014), PLoS ONE, 9, e100625 .